Organism: Homo sapiens

Regulation collected from pathway and interaction resources:
E2F4 (Transcription factor E2F4) regulates transcription of [this gene product] [HTRIdb, PAZAR, ReMap, DoRothEA confidence B; PMID 17531812]
hsa-miR-29a-3p targets the mRNA of [this gene product] [miRTarBase; PMID 32904604]

Intercellular roles and location: intracellular, receptor

Target: KMT5C
Identifier: Q86Y97
Protein name: Histone-lysine N-methyltransferase KMT5C